Ortholog: protein PET122, mitochondrial
KEGG ortholog K17668
Symbol: PET122

Genes in model organisms:
  Saccharomyces cerevisiae (budding yeast): PET122
